Drug: Tegafur (JP18/USAN/INN)
KEGG drug D01244
Also called: Atillon (TN)

## Properties
Formula: C8H9FN2O3
Exact mass: 200.0597
Mol weight: 200.17

## Efficacy
Antineoplastic, Antimetabolite

## Targets
TYMS

## Pathways of the targets
Pyrimidine metabolism (hsa00240)
One carbon pool by folate (hsa00670)

## Metabolism
Enzyme: CYP2A6

## Class
Antineoplastic
DG02018  Antimetabolite
DG01958  Nucleic acid derivative, antineoplastic
DG01935  Fluoropyrimidine antineoplastic
Metabolizing enzyme substrate
DG01638  CYP2A6 substrate

## Classification
Anatomical Therapeutic Chemical (ATC) classification > L ANTINEOPLASTIC AND IMMUNOMODULATING AGENTS > L01 ANTINEOPLASTIC AGENTS > L01B ANTIMETABOLITES > L01BC Pyrimidine analogues > L01BC03 Tegafur
Drug groups > Antineoplastic > DG02018  Antimetabolite > DG01958  Nucleic acid derivative, antineoplastic > DG01935  Fluoropyrimidine antineoplastic
Drug groups > Metabolizing enzyme substrate > DG01638  CYP2A6 substrate
Target-based classification of drugs > Enzymes > Transferases (EC2) > Methyltransferases > TYMS
Drugs listed in the Japanese Pharmacopoeia > Chemicals
Drug metabolizing enzymes and transporters [br08309.html] > Drug metabolizing enzymes
Prodrugs [br08324.html]

## Comment
Active form of prodrug: Fluorouracil
Same as: C12673
ATC code: L01BC03
Product (mixture): D02131<JP> D06399<JP>

## Cross-references
CAS: 17902-23-7
PubChem: 7848307
LigandBox: D01244
NIKKAJI: J4.543H
